IscR - Psychromonadaceae/Aeromonadales
Psychromonadaceae/Aeromonadales, RegPrecise 3

Biological process: Iron-sulfur cluster biogenesis
Effector: Iron-sulfur cluster redox state
Regulator family: Rrf2
Regulator type: Transcription factor
Regulation mode: activator (repressor)
Genomes: Moritella sp. PE36 (9 genes); Psychromonas sp. CNPT3 (9 genes); Psychromonas ingrahamii 37 (9 genes); Aeromonas hydrophila subsp. hydrophila ATCC 7966 (8 genes); Aeromonas salmonicida subsp. salmonicida A449 (9 genes); Tolumonas auensis DSM 9187 (8 genes)
Most common sites: ATACCTGAGTAAATTAGTCAGGTAT, ATACTTGACCATTTCAGTCGGGTAT, ATAGTTGACTGAATTAGTCAGGTAT, TTAGTTGACTAATTTAGTAGGGTAT, ATAGTTGAACTAATTAGTCGGGTAT, TTACCTGACTATTTTTGTCAGGTAT

Regulated gene orthologs, most conserved first:
- iscR (Iron-sulfur cluster regulator IscR): 6 of 6 genomes (PE36_21624, PCNPT3_05479, Ping_1323, AHA_1746, ASA_2613, Tola_2020)
- iscS (Cysteine desulfurase (EC 2.8.1.7), IscS subfamily): 6 of 6 genomes (PE36_21619, PCNPT3_05484, Ping_1324, AHA_1747, ASA_2612, Tola_2019)
- iscU (Iron-sulfur cluster assembly scaffold protein IscU): 6 of 6 genomes (PE36_21614, PCNPT3_05489, Ping_1325, AHA_1748, ASA_2611, Tola_2018)
- iscA (Iron binding protein IscA for iron-sulfur cluster assembly): 6 of 6 genomes (PE36_21609, PCNPT3_05494, Ping_1326, AHA_1749, ASA_2610, Tola_2017)
- hscB (Chaperone protein HscB): 6 of 6 genomes (PE36_21604, PCNPT3_05499, Ping_1327, AHA_1750, ASA_2608, Tola_2016)
- hscA (Chaperone protein HscA): 6 of 6 genomes (PE36_21599, PCNPT3_05504, Ping_1328, AHA_1751, ASA_2607, Tola_2015)
- fdx (ferredoxin, 2Fe-2S type, ISC system): 6 of 6 genomes (PE36_21594, PCNPT3_05509, Ping_1329, AHA_1752, ASA_2606, Tola_2014)
- erpA (ErpA, essential respiratory protein A / probable iron binding protein from the HesB_IscA_SufA family): 6 of 6 genomes (PE36_05088, PCNPT3_04157, Ping_0867, AHA_3517, ASA_0800, Tola_0580)
- yfhJ (putative Fe-S cluster assembly protein): 3 of 6 genomes (PE36_21589, PCNPT3_05514, Ping_1330)
- ASA_2609 (Hypothetical protein): 1 of 6 genomes (ASA_2609)
